Organism: Pseudomonas aeruginosa PAO1
Location: Cytoplasmic
General function: oxidation-reduction process
Specific function: catalytic activity, FMN binding, oxidoreductase activity

Protein: probable oxidoreductase (PA1334)